Organism: Mus musculus

Ligands in cell-cell communication lists:
- Wnt1 (Proto-oncogene Wnt-1): listed by CellChatDB v2, LIANA mouse consensus; WNT signalling; secreted signaling; KEGG: mmu04310; PMID 23209147
- Wnt10a (Protein Wnt-10a): listed by CellChatDB v2, LIANA mouse consensus; WNT signalling; secreted signaling; KEGG: mmu04310; PMID 23209147
- Wnt10b (Protein Wnt-10b): listed by CellChatDB v2, LIANA mouse consensus; WNT signalling; secreted signaling; KEGG: mmu04310; PMID 23209147
- Wnt16 (Protein Wnt-16): listed by CellChatDB v2, LIANA mouse consensus; WNT signalling; secreted signaling; KEGG: mmu04310; PMID 23209147
- Wnt2 (Protein Wnt-2): listed by CellChatDB v2, LIANA mouse consensus; WNT signalling; secreted signaling; KEGG: mmu04310; PMID 23209147
- Wnt2b (Protein Wnt-2b): listed by CellChatDB v2, LIANA mouse consensus; WNT signalling; secreted signaling; KEGG: mmu04310; PMID 23209147
- Wnt3 (Proto-oncogene Wnt-3): listed by CellChatDB v2, LIANA mouse consensus; WNT signalling; secreted signaling; KEGG: mmu04310; PMID 23209147
- Wnt3a (Protein Wnt-3a): listed by CellChatDB v2, LIANA mouse consensus; WNT signalling; secreted signaling; KEGG: mmu04310; PMID 23209147
- Wnt4 (Protein Wnt-4): listed by CellChatDB v2, LIANA mouse consensus; WNT signalling; secreted signaling; KEGG: mmu04310; PMID 23209147
- Wnt6 (Protein Wnt-6): listed by CellChatDB v2, LIANA mouse consensus; WNT signalling; secreted signaling; KEGG: mmu04310; PMID 23209147
- Wnt7a (Protein Wnt-7a): listed by CellChatDB v2, LIANA mouse consensus; WNT signalling; secreted signaling; KEGG: mmu04310; PMID 23209147
- Wnt7b (Protein Wnt-7b): listed by CellChatDB v2, LIANA mouse consensus; WNT signalling; secreted signaling; KEGG: mmu04310; PMID 23209147
- Wnt8a (Protein Wnt-8a): listed by CellChatDB v2, LIANA mouse consensus; WNT signalling; secreted signaling; KEGG: mmu04310; PMID 23209147
- Wnt8b (Protein Wnt-8b): listed by CellChatDB v2, LIANA mouse consensus; WNT signalling; secreted signaling; KEGG: mmu04310; PMID 23209147
- Wnt9a (Protein Wnt-9a): listed by CellChatDB v2, LIANA mouse consensus; WNT signalling; secreted signaling; KEGG: mmu04310; PMID 23209147
- Wnt9b (Protein Wnt-9b): listed by CellChatDB v2, LIANA mouse consensus; WNT signalling; secreted signaling; KEGG: mmu04310; PMID 23209147

Receptor: Fzd4+Lrp6